# Quillaic acid 3-O-beta-D-xylosyl-1,3-(beta-D-galactosyl-1,2)-beta-D-glucuronide 28-O-beta-D-apiosyl-1,3-beta-D-xylosyl-1,4-(beta-D-glucosyl-1,3)-alpha-L-rhamnosyl-1,2-(alpha-L-rhamnosyl-1,3)-4-O-acetyl-beta-D-fucoside
KEGG compound C22666
Also called: Quillaic acid 3-O-beta-D-Xyl-(1->3)-[beta-D-Gal-(1->2)]-beta-D-GlcA-28-O-beta-D-Api-(1->3)-O-beta-D-Xyl-(1->4)-[beta-D-Glc-(1->3)]-alpha-L-Rha-(1->2)-[alpha-L-Rha-(1->3)]-4-O-acetyl-beta-D-Fuc; QS-7

[Properties]
- Formula: C83H130O46
- Exact mass: 1862.7833
- Mol weight: 1863.89

[Reactions]
- Quillaic acid 3-O-beta-D-xylosyl-1,3-(beta-D-galactosyl-1,2)-beta-D-glucuronide-28-O-beta-D-apiosyl-1,3-beta-D-xylosyl-1,4-alpha-L-rhamnosyl-1,2-beta-D-fucoside <=> Quillaic acid 3-O-beta-D-xylosyl-1,3-(beta-D-galactosyl-1,2)-beta-D-glucuronide 28-O-beta-D-apiosyl-1,3-beta-D-xylosyl-1,4-(beta-D-glucosyl-1,3)-alpha-L-rhamnosyl-1,2-(alpha-L-rhamnosyl-1,3)-4-O-acetyl-beta-D-fucoside (R13165)

[Pathways]
- Biosynthesis of various plant secondary metabolites (map00999)
- Metabolic pathways (map01100)
- Biosynthesis of secondary metabolites (map01110)

[Modules]
- QS-7 biosynthesis, 2,3-epoxysqualene => QS-7 (M00971)

[Classification]
- Secondary metabolites in pathway maps [br08011.html] > Biosynthetic pathways and modules of secondary metabolites
- Dietary phytochemicals [br08012.html] > Other phytochemicals

[Cross-references]
- PubChem: 497620025
